Curated model of A. baumannii ATCC 19606 (BioModels MODEL2406250008): Fatty acid biosynthesis (eicosanoic acid; c20:0)
Organism: Acinetobacter baumannii ATCC 19606 = CIP 70.34 = JCM 6841
1 reaction and 8 genes.

1. synthesis of eicosanoyl-[acyl-carrier protein] (R182), EC 1.1.1.100, 1.3.1.9, 2.3.1.41, 2.3.1.180, 4.2.1.-
   Acetyl-[acyl-carrier protein] + 9 Malonyl-[acyl-carrier protein] + 18 NADPH → 18 NADP+ + Eicosanoyl-[acyl-carrier protein] + 9 CO2 + 9 Acyl-carrier protein  (cytoplasm)
   Genes: PROKKA_03462 and PROKKA_00604 and (PROKKA_03267 or PROKKA_02588 or PROKKA_02772 or PROKKA_00377) and PROKKA_00091 and PROKKA_02657

Genes: PROKKA_03462, PROKKA_00604, PROKKA_03267, PROKKA_02588, PROKKA_02772, PROKKA_00377, PROKKA_00091, PROKKA_02657